Decreased, GABA
Key event 1414, AOP-Wiki

Level of organisation: Cellular
Upstream events: Reduced, presynaptic neuron 2 activity
Downstream events: Reduced, GABA-A receptor activation

Part of:
- presynaptic neuron 2 repression to epilepsy (AOP 231, as key event)